CX3CL1: pathway-derived functional interactions
Reactome functional interaction network. Organism: Homo sapiens.

CX3CL1 acts on [activation] GRK6.
CX3CL1 is acted on by [expression control] EP300, HNF4A, TP53.
CX3CL1 is functionally linked, without direction, to [same complex, shared input] C5AR1, CCR1, CCR10, CCR4, CCR6, CCR7, CCR8, CX3CR1, CXCR2, CXCR4, CXCR6, GNA15, GNAI1, GNAI2, GNAI3, GNAT3, GNB1, GNB3, GNG10, GNG12, GNG2, GNG3, GNG4, GNG5, GNG7, GNG8.
CX3CL1 is inhibited by (-) [inhibition] GPSM1, GPSM3.